ModelSEED model template for Gram-negative bacteria, version 7. Each reaction is followed by the functional roles that bring it into a model.

NADP + Formate => NADPH + CO2 (rxn00103; conditional)
ATP + CoA + Acetate => PPi + AMP + Acetyl-CoA + H+ (rxn00175; conditional)
  requires: Acetyl-coenzyme A synthetase (EC 6.2.1.1) OR Acetyl-CoA synthetase (EC 6.2.1.1) OR Acyl-CoA synthetases (AMP-forming)/AMP-acid ligases
Phosphate + Acetyl-CoA <=> CoA + Acetylphosphate (rxn00173; conditional)
  requires: Phosphate acetyltransferase (EC 2.3.1.8) OR Phosphate acetyltransferase (EC 2.3.1.8), ethanolamine utilization-specific
ATP + Acetate <=> ADP + Acetylphosphate (rxn00225; conditional)
  requires: Acetate kinase (EC 2.7.2.1) OR Propionate kinase, propanediol utilization (EC 2.7.2.1)
2-Phospho-D-glycerate <=> H2O + Phosphoenolpyruvate (rxn00459; conditional)
  requires: Enolase (EC 4.2.1.11)
Phosphate + Oxaloacetate + H+ <=> H2O + CO2 + Phosphoenolpyruvate (rxn00251; conditional)
  requires: Phosphoenolpyruvate carboxylase (EC 4.1.1.31) OR Phosphoenolpyruvate carboxylase, archaeal (EC 4.1.1.31)
L-Glutamate + Methanamine <=> NH3 + N-Methyl-L-glutamate (rxn01160; conditional)
H2O + (2R)-Phosphosulfolactate => Phosphate + (2R)-3-Sulfolactate (rxn04036; conditional)
  requires: 2-phosphosulfolactate phosphatase (EC 3.1.3.71)
NAD + (2R)-3-Sulfolactate <=> NADH + H+ + 3-Sulfopyruvate (rxn04934; conditional)
  requires: (R)-2-hydroxyacid dehydrogenase, similar to L-sulfolactate dehydrogenase (EC 1.1.1.272) AND L-sulfolactate dehydrogenase (EC 1.1.1.272)
H+ + 3-Sulfopyruvate => CO2 + Sulfoacetaldehyde (rxn04026; conditional)
  requires: Sulfopyruvate decarboxylase - alpha subunit (EC 4.1.1.79) AND Sulfopyruvate decarboxylase - beta subunit (EC 4.1.1.79)
Phosphoenolpyruvate + Sulfite => (2R)-Phosphosulfolactate (rxn07307; conditional)
  requires: Phosphosulfolactate synthase (EC 4.4.1.19)
H2O + ATP + Pyruvate => Phosphate + AMP + Phosphoenolpyruvate + 3 H+ (rxn00147; conditional)
  requires: Phosphoenolpyruvate synthase (EC 2.7.9.2) OR (Putative phosphoenolpyruvate synthase/pyruvate phosphate dikinase, C-terminal domain AND Putative phosphoenolpyruvate synthase/pyruvate phosphate dikinase, N-terminal domain)
ATP + L-Threonine + 7-mercaptoheptanoic acid => ADP + Phosphate + H+ + 7-mercaptoheptanoylthreonine (rxn10425; gapfilling)
ATP + 7-mercaptoheptanoylthreonine => ADP + HTP (rxn10475; gapfilling)
Methyl CoM + HTP <=> H+ + Methane + CoM-S-S-CoB (rxn03127; conditional)
  requires: Methyl coenzyme M reductase alpha subunit (EC 2.8.4.1) AND Methyl coenzyme M reductase I alpha subunit (EC 2.8.4.1) AND Methyl coenzyme M reductase gamma subunit (EC 2.8.4.1) AND Methyl coenzyme M reductase beta subunit (EC 2.8.4.1) AND coenzyme-B sulfoethylthiotransferase (EC 2.8.4.1)
NADH + O2 + H+ + Methane => H2O + NAD + Methanol (rxn00843; conditional)
NAD + Methanol <=> NADH + Formaldehyde + H+ (rxn00430; conditional)
  requires: methanol dehydrogenase (EC 1.1.1.244)
H2O + NAD + Formaldehyde <=> NADH + Formate + 2 H+ (rxn00429; conditional)
  requires: Glutathione-independent formaldehyde dehydrogenase (EC 1.2.1.46)
NAD + 1-Hydroxypentane-1,2,5-tricarboxylate => NADH + CO2 + 2-Oxopimelate (rxn11745; gapfilling)
H2O + Acetyl-CoA + 2-Oxopimelate => CoA + H+ + (R)-(homo)3citrate (rxn11859; conditional)
  requires: Coenzyme B synthesis from 2-oxoglutarate: steps 1, 6, and 10
(R)-(homo)3citrate <=> H2O + cis-(homo)3aconitate (rxn10596; gapfilling)
  requires: Methanogen homoaconitase, large subunit (EC 4.2.1.114) AND Methanogen homoaconitase, small subunit (EC 4.2.1.114)
H2O + cis-(homo)3aconitate <=> (-)threo-iso(homo)3citrate (rxn10469; gapfilling)
  requires: Homoaconitase small subunit (EC 4.2.1.36) AND Homoaconitase large subunit (EC 4.2.1.36)
NAD + (-)threo-iso(homo)3citrate => NADH + CO2 + 2-Oxosuberate (rxn39887; gapfilling)
  requires: Coenzyme B synthesis from 2-oxoglutarate: steps 5, 9, and 13
H+ + 2-Oxosuberate => CO2 + 7-oxoheptanoic acid (rxn11855; gapfilling)
NAD + 1-Hydroxyhexane-1,2,6-tricarboxylate => NADH + CO2 + 2-Oxosuberate (rxn11746; gapfilling)
GTP + (2S)-2-Phospholactate <=> PPi + lactyl-(2)-diphospho-(5')-guanosine (rxn16234; conditional)
  requires: 2-phospho-L-lactate guanylyltransferase (EC 2.7.7.68)
7,8-didemethyl-8-hydroxy-5-deazariboflavin + lactyl-(2)-diphospho-(5')-guanosine => 2 H+ + GMP + Coenzyme F420-0 (rxn16235; conditional)
  requires: Lactyl (2) diphospho-(5')guanosine:7,8-didemethyl-8-hydroxy-5-deazariboflavin 2-phospho-L-lactate transferase (EC 2.7.8.28)
L-Glutamate + GTP + Coenzyme F420-0 => Phosphate + GDP + H+ + Coenzyme F420-1 (rxn16236; conditional)
  requires: coenzyme F420-0:L-glutamate ligase (EC 6.3.2.31)
L-Glutamate + GTP + Coenzyme F420-1 => Phosphate + GDP + Coenzyme F420 (rxn16237; conditional)
  requires: F420-1:L-glutamate ligase (EC 6.3.2.34)
H+ + Coenzyme F420 + 5,10-Methylenetetrahydromethanopterin <=> Reduced coenzyme F420 + 5,10-Methenyltetrahydromethanopterin (rxn03079; conditional)
  requires: Methylene tetrahydromethanopterin dehydrogenase (EC 1.5.99.9) OR F420-dependent methylenetetrahydromethanopterin dehydrogenase (EC 1.5.99.9)
H2O + 5,10-Methenyltetrahydromethanopterin <=> H+ + 5-Formyl-H4MPT (rxn02480; conditional)
  requires: N(5),N(10)-methenyltetrahydromethanopterin cyclohydrolase (EC 3.5.4.27)
Methanofuran + 5-Formyl-H4MPT => H+ + Formylmethanofuran + H4MPT (rxn02431; conditional)
  requires: Formylmethanofuran--tetrahydromethanopterin N-formyltransferase (EC 2.3.1.101)
Formaldehyde + H4MPT <=> H2O + 5,10-Methylenetetrahydromethanopterin (rxn07847; gapfilling)
  requires: 5,6,7,8-tetrahydromethanopterin hydro-lyase (EC 4.2.1.147)
Reduced coenzyme F420 + 5,10-Methylenetetrahydromethanopterin <=> Coenzyme F420 + 5-Methyl-H4MPT (rxn03085; conditional)
  requires: F420-dependent N(5),N(10)-methylenetetrahydromethanopterin reductase (EC 1.5.99.11)
CoM [cytosol] + 5-Methyl-H4MPT [cytosol] + 2 Na+ [cytosol] <=> H4MPT [cytosol] + Methyl CoM [cytosol] + 2 Na+ [extracellular] (rxn03020; conditional)
  requires: N5-methyltetrahydromethanopterin:coenzyme M methyltransferase subunit F (EC 2.1.1.86) AND N5-methyltetrahydromethanopterin:coenzyme M methyltransferase subunit D (EC 2.1.1.86) AND N5-methyltetrahydromethanopterin:coenzyme M methyltransferase subunit H (EC 2.1.1.86) AND N5-methyltetrahydromethanopterin:coenzyme M methyltransferase subunit E (EC 2.1.1.86) AND N5-methyltetrahydromethanopterin:coenzyme M methyltransferase subunit G (EC 2.1.1.86) AND N5-methyltetrahydromethanopterin:coenzyme M methyltransferase subunit A (EC 2.1.1.86) AND N5-methyltetrahydromethanopterin:coenzyme M methyltransferase subunit B (EC 2.1.1.86) AND N5-methyltetrahydromethanopterin:coenzyme M methyltransferase subunit C (EC 2.1.1.86)
CoA + CO + 5-Methyl-H4MPT => Acetyl-CoA + H+ + H4MPT (rxn15962; conditional)
  requires: CO dehydrogenase/acetyl-CoA synthase subunit beta, acetyl-CoA synthase (EC 2.3.1.169) AND CO dehydrogenase/acetyl-CoA synthase, acetyl-CoA synthase subunit (EC 2.3.1.169)
H2O + CO + Oxidizedferredoxin => CO2 + 3 H+ + Reducedferredoxin (rxn07189; conditional)
CoA + Pyruvate + 2 Oxidizedferredoxin => CO2 + Acetyl-CoA + H+ + 2 Reducedferredoxin (rxn13974; conditional)
  requires: (Pyruvate:ferredoxin oxidoreductase, beta subunit (EC 1.2.7.1) AND Pyruvate:ferredoxin oxidoreductase, gamma subunit (EC 1.2.7.1) AND Pyruvate:ferredoxin oxidoreductase, delta subunit (EC 1.2.7.1) AND Pyruvate:ferredoxin oxidoreductase, alpha subunit (EC 1.2.7.1)) OR 2-oxoglutarate/2-oxoacid ferredoxin oxidoreductase, gamma subunit (EC 1.2.7.-) OR 2-oxoglutarate/2-oxoacid ferredoxin oxidoreductase, beta subunit (EC 1.2.7.-) OR 2-oxoglutarate/2-oxoacid ferredoxin oxidoreductase, alpha subunit (EC 1.2.7.-)
H2O + S-Formylglutathione <=> GSH + Formate + H+ (rxn00377; conditional)
  requires: S-formylglutathione hydrolase (EC 3.1.2.12)
O2 + Methanol => H2O2 + Formaldehyde (rxn00432; conditional)
H2O + 2 Formaldehyde <=> Formate + H+ + Methanol (rxn00435; conditional)
Methanol + CoM <=> H2O + Methyl CoM (rxn10568; gapfilling)
(CH3)3N + CoM <=> (CH3)2NH + Methyl CoM (rxn10613; gapfilling)
ATP + D-fructose-6-phosphate => ADP + H+ + D-fructose-1,6-bisphosphate (rxn00545; conditional)
  requires: 6-phosphofructokinase class II (EC 2.7.1.11) OR 6-phosphofructokinase (EC 2.7.1.11)
H2O + D-fructose-1,6-bisphosphate => Phosphate + D-fructose-6-phosphate (rxn00549; conditional)
  requires: Fructose-1,6-bisphosphatase, GlpX type (EC 3.1.3.11) OR Fructose-1,6-bisphosphatase, type V, archaeal (EC 3.1.3.11) OR Fructose-1,6-bisphosphatase, type I (EC 3.1.3.11) OR Fructose-1,6-bisphosphatase, Bacillus type (EC 3.1.3.11) OR Fructose-1,6-bisphosphatase, Mycobacterial type SUP1 (EC 3.1.3.11) OR Fructose-bisphosphate aldolase/bisphosphatase ancestral bifunctional (EC 4.1.2.13) (EC 3.1.3.11)
D-arabino-6-Phospho-hex-3-ulose <=> D-fructose-6-phosphate (rxn03644; conditional)
  requires: 6-phospho-3-hexuloisomerase OR 6-phospho-3-hexuloisomerase (EC 5.3.1.27)
ATP + Glycerone => ADP + H+ + Glycerone-phosphate (rxn00744; conditional)
  requires: Dihydroxyacetone kinase, ATP-dependent (EC 2.7.1.29) OR Putative dihydroxyacetone kinase (EC 2.7.1.29), ADP-binding subunit OR Putative dihydroxyacetone kinase (EC 2.7.1.29), dihydroxyacetone binding subunit OR Dihydroxyacetone kinase family protein
D-fructose-1,6-bisphosphate <=> Glycerone-phosphate + Glyceraldehyde3-phosphate (rxn00786; conditional)
  requires: Fructose-bisphosphate aldolase class II (EC 4.1.2.13) OR Fructose-bisphosphate aldolase class I (EC 4.1.2.13) OR Fructose-bisphosphate aldolase, archaeal class I (EC 4.1.2.13) OR Fructose-bisphosphate aldolase class II (EC 4.1.2.13) homolog
Formaldehyde + D-Xylulose5-phosphate <=> Glyceraldehyde3-phosphate + Glycerone (rxn01048; conditional)
H+ + (CH3)3NO <=> Formaldehyde + (CH3)2NH (rxn01818; conditional)
Formaldehyde + D-Ribulose5-phosphate <=> D-arabino-6-Phospho-hex-3-ulose (rxn03643; conditional)
  requires: D-arabino-3-hexulose 6-phosphate formaldehyde lyase OR D-arabino-3-hexulose 6-phosphate formaldehyde-lyase (EC 4.1.2.43)
H2O + FAD + (CH3)3N <=> (CH3)3NO + FADH2 (rxn01862; conditional)
NADH + O2 + (CH3)3N => H2O + NAD + (CH3)3NO (rxn03899; conditional)
H+ + CoM-S-S-CoB + Dihydromethanophenazine <=> CoM + HTP + Methanophenazine (rxn03126; conditional)
  requires: CoB--CoM heterodisulfide reductase subunit B (EC 1.8.98.1) OR CoB--CoM heterodisulfide reductase subunit C (EC 1.8.98.1) OR CoB--CoM heterodisulfide reductase subunit A (EC 1.8.98.1)
GSH + Formaldehyde <=> S-(Hydroxymethyl)glutathione (rxn04791; spontaneous)
  requires: Glutathione-dependent formaldehyde-activating enzyme (EC 4.4.1.22)
NAD + S-(Hydroxymethyl)glutathione <=> NADH + H+ + S-Formylglutathione (rxn04792; conditional)
  requires: S-(hydroxymethyl)glutathione dehydrogenase (EC 1.1.1.284)
Coenzyme F420 + H2 <=> Reduced coenzyme F420 (rxn06299; conditional)
  requires: (Coenzyme F420 hydrogenase alpha subunit (FruA) (EC 1.12.98.1) AND Coenzyme F420 hydrogenase alpha subunit (FrcA) (EC 1.12.98.1) AND Coenzyme F420 hydrogenase beta subunit (FruB) (EC 1.12.98.1) AND Coenzyme F420 hydrogenase beta subunit (FrcB) (EC 1.12.98.1) AND coenzyme F420 hydrogenase (EC 1.12.98.1) AND Coenzyme F420 hydrogenase gamma subunit (FruG) (EC 1.12.98.1) AND Coenzyme F420 hydrogenase gamma subunit (FrcG) (EC 1.12.98.1)) OR Coenzyme F420-reducing hydrogenase related protein
5,10-Methenyltetrahydromethanopterin + H2 => H+ + 5,10-Methylenetetrahydromethanopterin (rxn06696; conditional)
  requires: H(2)-dependent N5,N10-methylenetetrahydromethanopterin dehydrogenase OR 5,10-methenyltetrahydromethanopterin hydrogenase (EC 1.12.98.2)
NADP + 5,10-Methylenetetrahydromethanopterin <=> NADPH + 5,10-Methenyltetrahydromethanopterin (rxn07848; conditional)
H2O + Formylmethanofuran <=> Formate + Methanofuran (rxn07849; conditional)
H2O + cis-(homo)2aconitate <=> (-)threo-iso(homo)2citrate (rxn10468; gapfilling)
  requires: Methanogen homoaconitase, large subunit (EC 4.2.1.114) AND Methanogen homoaconitase, small subunit (EC 4.2.1.114)
NAD + (-)threo-iso(homo)2citrate => NADH + CO2 + 2-Oxopimelate (rxn39886; conditional)
  requires: Coenzyme B synthesis from 2-oxoglutarate: steps 5, 9, and 13
(R)-(homo)2citrate <=> H2O + cis-(homo)2aconitate (rxn10595; gapfilling)
  requires: Methanogen homoaconitase, large subunit (EC 4.2.1.114) AND Methanogen homoaconitase, small subunit (EC 4.2.1.114)
H2O + Acetyl-CoA + 2-Oxoadipate => CoA + H+ + (R)-(homo)2citrate (rxn11858; conditional)
  requires: Coenzyme B synthesis from 2-oxoglutarate: steps 1, 6, and 10
2 Cytochrome c3+ + Methanol <=> Formaldehyde + 2 H+ + 2 Cytochrome c2+ (rxn14207; conditional)
L-Serine + H4MPT <=> H2O + Glycine + 5,10-Methylenetetrahydromethanopterin (rxn15964; conditional)
  requires: Serine hydroxymethyltransferase (tetrahydromethanopterin-dependent)
ATP + L-Glutamate + Coenzyme F420 => ADP + Phosphate + 2 H+ + Coenzyme F420-3 (rxn16238; conditional)
  requires: Coenzyme gamma-F420-2:L-glutamate ligase (EC 6.3.2.32)

Name of this pathway: Methane metabolism